A biochemical reaction

Equation
Acetyl-[acyl-carrier protein] + 3-Oxoacyl-[acyl-carrier protein] <=> 3-Carboxymethyl-3-hydroxy-acyl-[acp] + Acyl-carrier protein

Compounds
Acyl-carrier protein (C00229, HSR)
3-Oxoacyl-[acyl-carrier protein] (C00685, C3H2O2SR2)
Acetyl-[acyl-carrier protein] (C03939, C2H3OSR)
3-Carboxymethyl-3-hydroxy-acyl-[acp] (C22847, C5H6O4SR2)

This reaction is acetyl-[acp]:3-oxoacyl-[acp] C-acetyltransferase (thioester-hydrolysing, carboxymethyl-forming).
KEGG reaction R13237

Enzymes
3-carboxymethyl-3-hydroxy-acyl-[acp] synthase (EC 2.3.3.22)

Cross-references
RHEA: 78798
